enterobacterial common antigen (cpd47224) in ModelSEED biochemistry

formula C127H197N9O52P2R, charge -5; SMILES *O[C@@H]1[C@@H](O)[C@@H](O[C@H]2[C@H](O)[C@H](NC(C)=O)[C@H](O[C@H]3[C@H](O)[C@@H](NC(C)=O)[C@@H](O[C@@H]4[C@@H](O)[C@@H](O[C@H]5[C@H](O)[C@H](NC(C)=O)[C@H](O[C@H]6[C@H](O)[C@@H](NC(C)=O)[C@@H](O[C@@H]7[C@@H](O)[C@@H](O[C@H]8[C@H](O)[C@H](NC(C)=O)[C@H](O[C@H]9[C@H](O)[C@@H](NC(C)=O)[C@@H](OP(=O)([O-])OP(=O)([O-])OC/C=C(/C)CC/C=C(/C)CC/C=C(/C)CC/C=C(/C)CC/C=C(/C)CC/C=C(/C)CC/C=C(/C)CC/C=C(/C)CC/C=C(\C)CC/C=C(\C)CCC=C(C)C)O[C@@H]9CO)O[C@@H]8C(=O)[O-])O[C@H](C)[C@@H]7NC(C)=O)O[C@@H]6CO)O[C@@H]5C(=O)[O-])O[C@H](C)[C@@H]4NC(C)=O)O[C@@H]3CO)O[C@@H]2C(=O)[O-])O[C@H](C)[C@@H]1NC(C)=O

Synonyms: ECA

MetaCyc CPD-24126

Formed in:
- 2 Undecaprenyl-diphospho N-acetylglucosamine-N-acetylmannosaminuronate-N-acetamido-4,6-dideoxy-D-galactose <=> H+ + Bactoprenyl diphosphate + enterobacterial common antigen (rxn59112)
Consumed in:
- core oligosaccharide-lipid A (E. coli K-12 core type) (no GlcNAc) + enterobacterial common antigen <=> H+ + Bactoprenyl diphosphate + (enterobacterial common antigen)x4 core oligosaccharide lipid A (rxn59892)